ETS2 (v-ets erythroblastosis virus E26 oncogene homolog 2 (avian))
Signalling relations curated in SPIKE. Organism: Homo sapiens.

- Member of: ETS TFs (family)
- Upstream: APC/C-FZR1 inhibits (-) ETS2 by ubiquitination [Li 2008, PMID 19160489]
- Downstream: ETS2 activates (+) MIR126 by transcription regulation [Harris 2010, PMID 20671229]
- Downstream: ETS2 activates (+) CDKN2A by transcription regulation [Ohtani 2001, PMID 11234019]
- Interacts with: ZMYND11 (IP) [PMID 16189514]; ZFYVE9 (IP) [PMID 15231748, 16189514]; ETS1 (IP) [PMID 16189514]; GATA3 (IP) [PMID 16189514]; NR3C1 (IP) [PMID 16189514]; STAT5B [PMID 10815800]